Pentose and glucuronate interconversion in Salmonella agona (strain SL483)

Class: Carbohydrate metabolism

Member: Uronate isomerase, gene uxaC (SeAg_B3309), UniProt B5F623, EC 5.3.1.12
  D-glucuronate = D-fructuronate [RHEA:13049]
  aldehydo-D-galacturonate = keto-D-tagaturonate [RHEA:27702]
  Evidence for the pathway: by sequence model
Member: Mannonate dehydratase, gene uxuA (SeAg_B3307), UniProt B5F621, EC 4.2.1.8
  D-mannonate = 2-dehydro-3-deoxy-D-gluconate + H2O [RHEA:20097]
  Cofactors: Fe(2+), Mn(2+)
  Function: Catalyzes the dehydration of D-mannonate.
  Evidence for the pathway: by sequence model
